# RDH8
Organism: Homo sapiens
Identifier: Q9NYR8
Protein name: Retinol dehydrogenase 8

Regulation collected from pathway and interaction resources:
- AR (Androgen receptor) regulates transcription of RDH8 [HTRIdb; PMID 20610535]

Intercellular roles and location: intracellular, receptor, transmembrane